Graphical abstract depicting the mechanisms of inherent and acquired resistance to PI3K inhibition at different vertical nodes along the PI3K/Akt/mTOR pathway
CDK 4/6 Inhibition Overcomes Acquired and Inherent Resistance to PI3Kα Inhibition in Pre-Clinical Models of Head and Neck Squamous Cell Carcinoma. Eric Remer, et al. J Clin Med. 2020 Oct;9(10):3214. PMC7601167, Figure 1

Graphical abstract depicting the mechanisms of inherent and acquired resistance to PI3K inhibition at different vertical nodes along the PI3K/Akt/mTOR pathway. Activating mutations and copy number amplifications in PIK3CA result in marked upregulation of PI3Kα signaling. Acquired resistance develops via activation of the CDK 4/6–cyclin D1 complex that may be blocked simultaneously to overcome this resistance. Alternatively, mTOR inhibition may synergize downstream with PI3Kα inhibition. Conversely, PIK3CA wild-type tumors are independent of PI3Kα activity, which makes them inherently resistant to PI3Kα inhibition. Hence, combining additional inhibition along the pathway may overcome this resistance and improve the efficacy of PI3K inhibitors.

Possible Homo sapiens genes, matched automatically to the figure's text: PIK3CA, MTOR, CDK6, CDK4, CCND1
